Ortholog: diencephalon/mesencephalon homeobox protein 1
KEGG ortholog K24893
Symbol: DMBX1

Functional classification
  KEGG Orthology (KO) > Brite Hierarchies > Protein families: genetic information processing > Transcription factors
  Transcription factors > Eukaryotic type > Helix-turn-helix > Homeo domain Paired-related

Genes in model organisms
  Homo sapiens (human): DMBX1
  Mus musculus (house mouse): Dmbx1
  Rattus norvegicus (rat): Dmbx1
  Danio rerio (zebrafish): dmbx1a, dmbx1b

References
  Kawahara A et al. The homeobox gene mbx is involved in eye and tectum development. Dev Biol 248:107-17 (2002) PMID:12142024
